Methyl-coenzyme M reduction: steps and enzymes across species

Class: One-carbon metabolism. Curated in 11 organisms.

Sub-pathway: methane from methyl-coenzyme M
Step 1 of 1:
- Methyl-coenzyme M reductase subunit alpha (EC 2.8.4.1), 7 proteins: coenzyme B + methyl-coenzyme M = coenzyme M-coenzyme B heterodisulfide + methane
- Methyl-coenzyme M reductase subunit beta (EC 2.8.4.1), 5 proteins: coenzyme B + methyl-coenzyme M = coenzyme M-coenzyme B heterodisulfide + methane
- Methyl-coenzyme M reductase subunit gamma (EC 2.8.4.1), 5 proteins: coenzyme B + methyl-coenzyme M = coenzyme M-coenzyme B heterodisulfide + methane
- Methyl-coenzyme M reductase II subunit alpha (EC 2.8.4.1), 4 proteins: coenzyme B + methyl-coenzyme M = coenzyme M-coenzyme B heterodisulfide + methane
- Methyl-coenzyme M reductase II subunit beta (EC 2.8.4.1), 4 proteins: coenzyme B + methyl-coenzyme M = coenzyme M-coenzyme B heterodisulfide + methane
- Methyl-coenzyme M reductase II subunit gamma (EC 2.8.4.1), 4 proteins: coenzyme B + methyl-coenzyme M = coenzyme M-coenzyme B heterodisulfide + methane
- Methyl-coenzyme M reductase I subunit alpha (EC 2.8.4.1), 3 proteins: coenzyme B + methyl-coenzyme M = coenzyme M-coenzyme B heterodisulfide + methane
- Methyl-coenzyme M reductase I subunit beta (EC 2.8.4.1), 3 proteins: coenzyme B + methyl-coenzyme M = coenzyme M-coenzyme B heterodisulfide + methane
- Methyl-coenzyme M reductase I subunit gamma (EC 2.8.4.1), 3 proteins: coenzyme B + methyl-coenzyme M = coenzyme M-coenzyme B heterodisulfide + methane
